References for The Proton-translocating Quinol:Cytochrome c Reductase (QCR) Superfamily (TC 3.D.3)

Brandt, U. and B. Trumpower. (1994). The protonmotive Q cycle in mitochondria and bacteria. Crit. Rev. Biochem. Mol. Biol. 29: 165-197.
Dudkina, N.V., H. Eubel, W. Keegstra, E.J. Boekema, and H.P. Braun. (2005). Structure of a mitochondrial supercomplex formed by respiratory-chain complexes I and III. Proc. Natl. Acad. Sci. USA 102: 3225-3229.
Iwata, S., J.W. Lee, K. Okada, J.K. Lee, M. Iwata, B. Rasmussen, T.A. Link, S. Ramaswamy, and B.K. Jap. (1998). Complete structure of the 11-subunit bovine mitochondrial cytochrome bc1 complex. Science 281: 64-71.
Kurisu, G., H. Zhang, J.L. Smith, and W.A. Cramer. (2003). Structure of the cytochrome b6f complex of oxygenic photosynthesis: tuning the cavity. Science 302: 1009-1014.
Schultz, B.E. and S.I. Chan. (2001). Structures and proton-pumping strategies of mitochondrial respiratory enzymes. Annu. Rev. Biophys. Biomol. Struct. 30: 23-65.
Trumpower, B.L. (1990). Cytochrome bc1 complex of microorganisms. Microbiol. Rev. 54: 101-129.
Xia, D., C.-A. Yu, H. Kim, J.-Z. Xia, A.M. Kachurin, L. Zhang, L. Yu, and J. Deisenhofer. (1997). Crystal structure of the cytochrome bc1 complex from bovine heart mitochondria. Science 277: 60-66.
Yu, C-A., J-Z. Xia, A.M. Kachurin, L. Yu, D. Xia, H. Kim, and J. Deisenhofer. (1996). Crystallization and preliminary structure of beef heart mitochondrial cytochrome-bc1 complex. Biochim. Biophys. Acta 1275: 47-53.